Reaction: dTDP-3-O-methyl-4-oxo-2,6-dideoxy-L-mannose <=> dTDP-L-oleandrose
KEGG reaction R11042

## Equation
dTDP-3-O-methyl-4-oxo-2,6-dideoxy-L-mannose <=> dTDP-L-oleandrose

## Compounds
  dTDP-L-oleandrose (C11921, C17H28N2O14P2)
  dTDP-3-O-methyl-4-oxo-2,6-dideoxy-L-mannose (C21071, C17H26N2O14P2)

## Substrate-product pairs
  dTDP-L-oleandrose / dTDP-3-O-methyl-4-oxo-2,6-dideoxy-L-mannose (RC00182)

## Pathways
  Polyketide sugar unit biosynthesis (map00523)
  Metabolic pathways (map01100)
  Biosynthesis of secondary metabolites (map01110)
  Biosynthesis of nucleotide sugars (map01250)

## Modules
  dTDP-L-oleandrose biosynthesis (M00799)

## Orthologs
  dTDP-4-keto-6-deoxy-L-hexose 4-reductase (aveBIV, avrE, K19857)

## Comment
  4-ketoreductase, aveBIV, avrE
